EC 2.4.1.69: type 1 galactoside alpha-(1,2)-fucosyltransferase (BRENDA) (part 2 of 4)
Reaction: GDP-beta-L-fucose + beta-D-galactosyl-(1->3)-N-acetyl-beta-D-glucosaminyl-R = GDP + alpha-L-fucosyl-(1->2)-beta-D-galactosyl-(1->3)-N-acetyl-beta-D-glucosaminyl-R

Substrates and products (continued):
- GDP-L-fucose + arabinogalactan protein -> ? (isoforms FUT4.1 and FUT 6 incorporate terminal alpha-L-fucose residues on the C-2 positions of adjacent arabinose residues of arabinogalactan proteins); Arabidopsis thaliana [Wu 2010]
- GDP-L-fucose + asialo alpha1 acid glycoprotein -> GDP + alpha-L-fucosyl-1,2-asialo alpha1 acid glycoprotein; Homo sapiens [Scudder 1981]
- GDP-L-fucose + asialofetuin -> GDP + alpha-L-fucosyl-1,2-asialofetuin; Homo sapiens [Scudder 1981]
- GDP-L-fucose + beta-D-galactose-beta-O-2-(2-carbomethoxyethylthio)ethyl -> ?; Homo sapiens [Sarnesto 1992]
- GDP-L-fucose + beta-D-galactosyl-R -> GDP + alpha-L-fucosyl-1,2-beta-D-galactosyl-R; Homo sapiens, Bos taurus, Canis lupus familiaris, Rattus norvegicus, Sus scrofa, Mus musculus, Dictyostelium discoideum, Lymnaea stagnalis, Xenopus laevis, Rana temporaria [Scudder 1981, Basu 1975, Grollman 1966, Chester 1976, Sarnesto 1990, Sarnesto 1992, Pacuszka 1974, Chou 1977, Bella 1971a, Bella 1971b, Thurin 1995, Sherwood 2001, Prieto 1997, Domino 1997, Masutani 1995, Marker 2001, Karaivanova 1996, Trinchera 1996, Koda 1998, Mulder 1996, Druzhinina 1997, Bureau 2001]
- GDP-L-fucose + beta-D-galactosyl-R -> GDP + alpha-L-fucosyl-1,2-beta-D-galactosyl-R (acceptor specificity, overview. C6-sulfation of terminal Gal in the LacNAc unit increases acceptor efficiency, C-6 sialylation abolishes acceptor ability, C6-sulfation of GlcNAc in LacNAc type 2 decreases by 80% the acceptor ability, whereas LacNAc type 1 is unaffected, the C-4 hydroxyl rather than the C-6 hydroxyl group of the GlcNAc moiety in LacNAc type 1 is essential for activity, the acrylamide copolymer of Galbeta(1-3)GlcNAcbeta-O-Al is the best acceptor among the acrylamide copolymers, Lewis x does not serve as an acceptor); Homo sapiens [Chandrasekaran 2002]
- GDP-L-fucose + beta-D-galactosyl-R -> GDP + alpha-L-fucosyl-1,2-beta-D-galactosyl-R (detailed characterization of specificity); Homo sapiens [Chandrasekaran 1996]
- GDP-L-fucose + beta-D-galactosyl-R -> GDP + alpha-L-fucosyl-1,2-beta-D-galactosyl-R (fut1, fut2, and sec1 genes encode proteins that only can alpha1,2-fucosylate type 3/4, GM1 and galacto-N-biose acceptors); Bos taurus [Barreaud 2000]
- GDP-L-fucose + beta-D-galactosyl-R -> GDP + alpha-L-fucosyl-1,2-beta-D-galactosyl-R (the enzyme forms exclusively L-Fucalpha(1-2)Gal linkage with a variety of acceptor substrates); Sus scrofa [Beyer 1980a]
- GDP-L-fucose + beta-D-galactosyl-R -> GDP + alpha-L-fucosyl-1,2-beta-D-galactosyl-R (the enzyme forms the Fuc(1-2)Gal linkage with oligosaccharides, glycoproteins, and glycolipids which contain nonreducing terminal galactose residues and shows no absolute specificity for a particular penultimate residue or for the linkage between the galactose and the penultimate residue. The enzyme fucosylates human Bombay" erythrocytes which lack cell surface Fucalpha1-2Gal structures); Sus scrofa [Beyer 1980b]
- GDP-L-fucose + beta-D-galactosyl-R -> GDP + alpha-L-fucosyl-1,2-beta-D-galactosyl-R (the enzyme transfers fucose equally well to Galbeta(1-3)GlcNAc type and Galbeta(1-4)GlcNAc type substrates. Galbeta1-3GalNAc structures are less efficient acceptors); Homo sapiens [Kyprianou 1990a]
- GDP-L-fucose + beta-methyl-D-galactopyranoside -> GDP + alpha-L-fucosyl-1,2-beta-methyl-D-galactopyranoside; Rattus norvegicus [Bella 1971a]
- GDP-L-fucose + bovine IgG diantennary glycopeptide -> GDP + ?; Homo sapiens [Chandrasekaran 1996]
- GDP-L-fucose + D-fucose -> GDP + alpha-L-fucosyl-1,2-D-fucose; Homo sapiens [Chester 1976]
- GDP-L-fucose + D-galactose -> GDP + alpha-L-fucosyl-1,2-D-galactose; Homo sapiens, Escherichia coli [Scudder 1981, Chester 1976, Sarnesto 1992, Shao 2003]
- GDP-L-fucose + D-Galbeta(1-2)D-Xylalpha(1-6)D-Glcbeta(1-4)D-Glc -> GDP + L-Fucalpha(1-2)-D-Galbeta1-2-D-Xylalpha1-6-D-Glcbeta1-4-D-Glc; Rattus norvegicus, Sus scrofa, Xenopus laevis, Rana temporaria [Druzhinina 1997]
- GDP-L-fucose + di-N-acetylchitobiose -> GDP + ?; Homo sapiens [Scudder 1981]
- GDP-L-fucose + fetuin -> GDP + alpha-L-fucosyl-1,2-fetuin; Homo sapiens, Rattus norvegicus [Scudder 1981, Bella 1971a]
- GDP-L-fucose + fetuin triantennary asialoglycopeptide -> GDP + ?; Homo sapiens [Chandrasekaran 1996]
- GDP-L-fucose + galacto-N-biose -> GDP + alpha-L-fucosyl-1,2-galacto-N-biose; Bos taurus, Rattus norvegicus [Barreaud 2000, Bureau 2001]
- GDP-L-fucose + Galalpha(1-3)Galbeta(1-4)GlcNAcbeta(1-3)Galbeta(1-4)Glc-ceramide -> GDP + L-Fucalpha(1-2)Galalpha(1-3)Galbeta(1-4)GlcNAcbeta(1-3)Galbeta(1-4)Glc-ceramide; Bos taurus [Basu 1975]
- GDP-L-fucose + GalalphaCH3 -> GDP + L-Fucalpha(1-2)GalalphaCH3 (0.1% of the activity with Galbeta1-3GalNAc); Sus scrofa [Beyer 1980b]
- GDP-L-fucose + Galbeta(1-2)D-Xyl -> GDP + L-Fucalpha(1-2)D-Galbeta(1-2)D-Xyl; Rattus norvegicus, Sus scrofa, Xenopus laevis, Rana temporaria [Druzhinina 1997]
- GDP-L-fucose + Galbeta(1-3)Ara -> GDP + L-Fucalpha(1-2)Galbeta(1-3)Ara (3.3% of the activity with Galbeta1-3GalNAc); Sus scrofa [Beyer 1980b]
- GDP-L-fucose + Galbeta(1-3)GalNAc -> GDP + L-Fucalpha(1-2)Galbeta(1-3)GalNAc; Sus scrofa, Homo sapiens, Lymnaea stagnalis [Beyer 1980b, Sarnesto 1992, Mulder 1996]
- GDP-L-fucose + Galbeta(1-3)GalNAcbeta(1-4)(NeuAcalpha(2-3))Galbeta(1-4)Glcbeta1-ceramide -> GDP + L-Fucalpha(1-2)Galbeta(1-3)GalNAcbeta(1-4)(NeuAcalpha(2-3))Galbeta(1-4)Glcbeta1-cera mide; Bos taurus [Barreaud 2000]
- GDP-L-fucose + Galbeta(1-3)GalNAcbeta1-OCH2CH=CH2 -> GDP + L-Fucalpha(1-2)Galbeta(1-3)GalNAcbeta1-OCH2CH=CH2; Lymnaea stagnalis [Mulder 1996]
- GDP-L-fucose + Galbeta(1-3)GlcNAcbeta(1-3)Galbeta(1-4)Glc -> GDP + L-Fucalpha(1-2)Galbeta(1-3)GlcNAcbeta(1-3)Galbeta(1-4)Glc (84% of the activity with Galbeta1-3GalNAc); Sus scrofa [Beyer 1980b]
- GDP-L-fucose + Galbeta(1-3)GlcNAcbeta-O-allyl/acrylamide copolymer -> GDP + ?; Homo sapiens [Chandrasekaran 1996]
- GDP-L-fucose + Galbeta(1-3)GlcNAcbeta-O-benzyl -> GDP + L-Fucalpha(1-2)Galbeta(1-3)GlcNAcbeta-O-benzyl; Homo sapiens [Chandrasekaran 1996]
- GDP-L-fucose + Galbeta(1-4)Glc -> GDP + L-Fucalpha(1-2)Galbeta(1-4)Glc (4.2% of the activity with Galbeta1-3GalNAc); Sus scrofa [Beyer 1980b]
- GDP-L-fucose + Galbeta(1-4)Glc-beta-O-2-(2-carbomethoxyethylthio)ethyl -> GDP + L-Fucalpha(1-2)Galbeta(1-4)Glc-beta-O-2-(2-carbomethoxyethylthio)ethyl; Homo sapiens [Chester 1976]
- GDP-L-fucose + Galbeta(1-4)GlcNAc -> GDP + L-Fucalpha(1-2)Galbeta(1-4)GlcNAc (7.5% of the activity with Galbeta1-3GalNAc); Sus scrofa [Beyer 1980b]
- GDP-L-fucose + Galbeta(1-4)GlcNAc(1-3)Galbeta(1-4)Glc -> GDP + L-Fucalpha(1-2)Galbeta(1-4)GlcNAc(1-3)Glabeta(1-4)Glc (2.8% of the activity with Galbeta(1-3)GalNAc); Sus scrofa [Beyer 1980b]
- GDP-L-fucose + Galbeta(1-4)GlcNAc-beta-O-2-(2-carbomethoxyethylthio)ethyl -> GDP + L-Fucalpha(1-2)Galbeta(1-4)Glc-beta-O-2-(2-carbomethoxyethylthio)ethyl; Homo sapiens [Chester 1976]
- GDP-L-fucose + Galbeta(1-4)GlcNAcbeta(1-3)Galbeta(1-4)Glc-ceramide -> GDP + L-Fucalpha(1-2)Galbeta(1-4)GlcNAcbeta(1-3)Galbeta(1-4)Glc-ceramide; Bos taurus [Basu 1975]
- GDP-L-fucose + Galbeta(1-4)GlcNAcbeta-O-benzyl -> GDP + L-Fucalpha(1-2)Galbeta(1-4)GlcNAcbeta-O-benzyl; Homo sapiens [Chandrasekaran 1996]
- GDP-L-fucose + Galbeta(1-4)Man -> GDP + L-Fucalpha(1-2)Galbeta(1-4)Man (2.7% of the activity with Galbeta1-3GalNAc); Sus scrofa [Beyer 1980b]
- GDP-L-fucose + Galbeta(1-6)GalNAc -> GDP + L-Fucalpha(1-2)Galbeta(1-6)GalNAc; Homo sapiens [Sarnesto 1992]
- GDP-L-fucose + Galbeta(1-6)GalNAc -> GDP + L-Fucalpha(1-2)Galbeta(1-6)GalNAc (4.8% of the activity with Galbeta1-3GalNAc); Sus scrofa [Beyer 1980b]
- GDP-L-fucose + Galbeta(1->3)-GalNAcalpha-OH -> GDP + Fucalpha(1->2)-Galbeta(1->3)-GalNAcalpha-OH; Escherichia coli, Escherichia coli O127:K63(B8) [Pettit 2010]
- GDP-L-fucose + Galbeta(1->3)-GalNAcalpha-OMe -> GDP + Fucalpha(1->2)-Galbeta(1->3)-GalNAcalpha-OMe (highest activity); Escherichia coli, Escherichia coli O127:K63(B8) [Pettit 2010]
- GDP-L-fucose + Galbeta-O-benzyl -> GDP + L-Fucalpha(1-2)Galbeta-O-benzyl; Homo sapiens [Chandrasekaran 1996]
- GDP-L-fucose + GalbetaCH3 -> GDP + L-Fucalpha(1-2)GalbetaCH3 (2.6% of the activity with Galbeta1-3GalNAc); Sus scrofa [Beyer 1980b]
- GDP-L-fucose + GM1 -> GDP + ?; Mus musculus [Domino 1997]
- GDP-L-fucose + GM1 ganglioside -> GDP + ?; Sus scrofa, Homo sapiens [Beyer 1980b, Domino 1997]
- GDP-L-fucose + intestinal glycoprotein -> GDP + alpha-L-fucosyl-1,2-intestinal glycoprotein; Rattus norvegicus [Bella 1971a]
- GDP-L-fucose + lacto-N-biose 1 -> GDP + L-Fucalpha(1-2)Galbeta(1-3)GlcNAc; Sus scrofa, Homo sapiens, Rattus norvegicus, Mus musculus, Dictyostelium discoideum [Beyer 1980b, Chester 1976, Sarnesto 1992, Bella 1971a, Domino 1997, Masutani 1995, Trinchera 1996, Bureau 2001]
- GDP-L-fucose + lacto-N-biose 1 -> GDP + L-Fucalpha(1-2)Galbeta(1-3)GlcNAc (i.e. Gal(1-3)GlcNAc); Homo sapiens [Scudder 1981]
- GDP-L-fucose + lacto-N-fucopentaose II -> GDP + ?; Rattus norvegicus [Bella 1971a]
- GDP-L-fucose + lacto-N-neotetraose -> GDP + lacto-N-fucopentaose IV; Sus scrofa, Homo sapiens [Beyer 1980a, Beyer 1980b, Sarnesto 1992]
- GDP-L-fucose + lacto-N-tetraose -> GDP + lacto-N-fucopentaose I; Sus scrofa, Homo sapiens, Rattus norvegicus [Beyer 1980a, Sarnesto 1992, Bella 1971a]
- GDP-L-fucose + lactose -> GDP + fucosyllactose; Homo sapiens, Canis lupus familiaris, Rattus norvegicus, Mus musculus [Scudder 1981, Grollman 1966, Chester 1976, Sarnesto 1992, Chou 1977, Bella 1971a, Domino 1997]
- GDP-L-fucose + lactose -> GDP + fucosyllactose (product: 2'-fucosyllactose); Homo sapiens [Pacuszka 1974]
- GDP-L-fucose + lactosylceramide -> GDP + ?; Mus musculus [Domino 1997]
- GDP-L-fucose + N-acetylallolactosamine -> GDP + ?; Homo sapiens [Scudder 1981]
- GDP-L-fucose + N-acetyllactosamine -> GDP + alpha-L-fucosyl-1,2-N-acetyllactosamine; Homo sapiens, Rattus norvegicus, Mus musculus [Scudder 1981, Chester 1976, Sarnesto 1992, Bella 1971a, Domino 1997, Masutani 1995, Bureau 2001]
- GDP-L-fucose + p-nitrophenyl beta-D-fucoside -> GDP + alpha-L-fucosyl-1,2-nitrophenyl beta-D-fucoside; Homo sapiens [Chester 1976]
- GDP-L-fucose + paragloboside -> GDP + ?; Sus scrofa [Beyer 1980b]
- GDP-L-fucose + phenyl-beta-D-galactoside -> ?; Homo sapiens [Tao 2012]
- GDP-L-fucose + phenyl-beta-D-galactoside -> GDP + phenyl 2-O-(alpha-L-fucopyranosyl)-beta-D-galactopyranoside; Homo sapiens, Mus musculus, Rattus norvegicus [Scudder 1981, Chester 1976, Sarnesto 1992, Domino 1997, Masutani 1995, Karaivanova 1996, Bureau 2001]
- GDP-L-fucose + porcine submaxillary mucin -> GDP + alpha-L-fucosyl-1,2-porcine submaxillary mucin; Rattus norvegicus [Bella 1971a]
- GDP-L-Gal + xyloglucan oligosaccharide -> GDP + L-galactosyl-xyloglucan oligosaccharide; Arabidopsis thaliana [Ohashi 2019]
- the enzyme reduces terminal alpha(2,3)-sialylation in transfected cells and transgenic animals; products: (not stated); Homo sapiens [Sepp 1997]

Metals and ions:
- activity is found to be independent of divalent metal ions; Escherichia coli [Li 2008a]
- divalent cation is absolutely required, no activation with Zn2+; Homo sapiens [Masutani 1995]
- the L-galactosyltransferase activity of Fut1 is found in the absence of divalent cations and in the presence of EDTA; Arabidopsis thaliana [Ohashi 2019]
- the enzyme does not require the presence of a divalent metal to be enzymatically active; Escherichia coli [Pettit 2010]
- the enzyme shows no strict requirement for divalent metal ions; Escherichia coli [Engels 2014]
- Ba2+ (10 mM, 6% of the activity with Mn2+); Homo sapiens [Masutani 1995]
- Ba2+ (10 mM, enzyme from gastric mucosa: 6.3% of the activation with Mn2+, enzyme from plasma: 108% of the activation with Mn2+); Homo sapiens [Masutani 1995]
- Ca2+; Homo sapiens [Sarnesto 1992]
- Ca2+ (10 mM, 45% of the activity with Mn2+); Homo sapiens [Masutani 1995]
- Ca2+ (10 mM, enzyme from gastric mucosa: 44.8% of the activation with Mn2+, enzyme from plasma: 94.2% of the activation with Mn2+); Homo sapiens [Masutani 1995]
- Ca2+ (20 mM, 50% stimulation); Homo sapiens [Chandrasekaran 2002]
- Ca2+ (5 mM, 8-13% activation); Arabidopsis thaliana [Ohashi 2019]
- Ca2+ (soluble and membrane-bound enzyme are active in absence of added cations, but addition of 10 mM Mn2+, Mg2+ or Ca2+ stimulates); Rattus norvegicus [Karaivanova 1996]
- Ca2+ (stimulates dialyzed enzyme); Bos taurus [Basu 1975]
- Ca2+ (the enzyme is active in absence of divalent metal ions, but is stimulated by Mn2+, Mg2+, Ca2+ or Co2+); Sus scrofa [Beyer 1980b]
- Co2+ (10 mM, 48% of the activity with Mn2+); Homo sapiens [Masutani 1995]
- Co2+ (10 mM, enzyme from gastric mucosa: 48.6% of the activation with Mn2+, enzyme from plasma: 94.3% of the activation with Mn2+); Homo sapiens [Masutani 1995]
- Co2+ (the enzyme is active in absence of divalent metal ions, but is stimulated by Mn2+, Mg2+, Ca2+ or Co2+); Sus scrofa [Beyer 1980b]
- Mg2+ (10 mM, 65% of the activity with Mn2+); Homo sapiens [Masutani 1995]
- Mg2+ (10 mM, enzyme from gastric mucosa: 65.3% of the activation with Mn2+, enzyme from plasma: 98.2% of the activation with Mn2+); Homo sapiens [Masutani 1995]
- Mg2+ (5 mM, 8-13% activation); Arabidopsis thaliana [Ohashi 2019]
- Mg2+ (dependent on); Rattus norvegicus [Bella 1971a]
- Mg2+ (enzyme requires either Mn2+ or Mg2+ for maximal activity); Homo sapiens [Scudder 1981]
- Mg2+ (partially prevents inactivation in presence of EDTA); Bos taurus [Basu 1975]
- Mg2+ (required); Canis lupus familiaris [Grollman 1966]
- Mg2+ (soluble and membrane-bound enzyme are active in absence of added cations, but addition of 10 mM Mn2+, Mg2+ or Ca2+ stimulates); Rattus norvegicus [Karaivanova 1996]
- Mg2+ (stimulates to a maximum at 30 mM); Homo sapiens [Chandrasekaran 2002]
- Mg2+ (strong stimulation by Mg2+ and Mn2+); Dictyostelium discoideum [Trinchera 1996]
- Mg2+ (the enzyme is active in absence of divalent metal ions, but is stimulated by Mn2+, Mg2+, Ca2+ or Co2+); Sus scrofa [Beyer 1980b]
- Mn2+; Homo sapiens [Chandrasekaran 2007]
- Mn2+ (10 mM, best activator); Homo sapiens [Masutani 1995]
- Mn2+ (divalent cation is essential for enzyme from gastric mucosa, maximal activity with 10 mM Mn2+. Enzyme from plasma is maximally activated with 10 mM Mn2+, but activity is also observed without the cation); Homo sapiens [Masutani 1995]
- Mn2+ (enzyme requires either Mn2+ or Mg2+ for maximal activity); Homo sapiens [Scudder 1981]
- Mn2+ (partially prevents inactivation in presence of EDTA); Bos taurus [Basu 1975]
- Mn2+ (soluble and membrane-bound enzyme are active in absence of added cations, but addition of 10 mM Mn2+, Mg2+ or Ca2+ stimulates); Rattus norvegicus [Karaivanova 1996]
- Mn2+ (stimulates to a maximum at 10 mM); Homo sapiens [Chandrasekaran 2002]
- Mn2+ (strong stimulation by Mg2+ and Mn2+); Dictyostelium discoideum [Trinchera 1996]
- Mn2+ (the enzyme is active in absence of divalent metal ions, but is stimulated by Mn2+, Mg2+, Ca2+ or Co2+); Sus scrofa [Beyer 1980b]
- Zn2+ (stimulates dialyzed enzyme); Bos taurus [Basu 1975]

Activators (+):
- the enzyme exhibits full activity when 10 mM EDTA is present; Escherichia coli [Pettit 2010]
- ATP; Rattus norvegicus [Bella 1971a]
- ATP (stimulates at low concentrations); Dictyostelium discoideum [Trinchera 1996]
- CHAPSO (the truncated enzyme is optimally activated by CHAPSO, showing little activity in absence); Rattus norvegicus [Sherwood 2001]
- CTP; Rattus norvegicus [Bella 1971a]
- fucose (stimulates); Dictyostelium discoideum [Trinchera 1996]
- G-3634-A (activity is optimal with 5 mg/ml of the cationic detergent); Bos taurus [Basu 1975]
- GDP-D-mannose (stimulates); Canis lupus familiaris [Grollman 1966]
- GTP (0.002 mM, stimulation to 160% of the control reaction); Homo sapiens [Scudder 1981]
- GTP (stimulates); Canis lupus familiaris [Grollman 1966]
- Triton CF-54 (the native and the recombinant full-length enzyme display significant activity in absence of detergent or phospholipid and are optimally activated in presence of Triton CF-54 detergent); Rattus norvegicus [Sherwood 2001]
- Triton X-100 (required); Homo sapiens [Scudder 1981]
- UDP (stimulates); Canis lupus familiaris [Grollman 1966]
- UDP-D-glucose (stimulates); Canis lupus familiaris [Grollman 1966]
- UDP-N-acetyl-D-glucosamine (stimulates); Canis lupus familiaris [Grollman 1966]
- UTP; Rattus norvegicus [Bella 1971a]
- UTP (stimulates); Canis lupus familiaris [Grollman 1966]

Inhibitors (-):
- the L-galactosyltransferase activity of Fut1 is found in the absence of divalent cations and in the presence of EDTA; Arabidopsis thaliana [Ohashi 2019]
- 2',3'-cyclic GMP (slight); Rattus norvegicus [Bella 1971b]
- 2-mercaptoethanol (1 mM: 50% loss of activity, 10 mM: 90% inhibition); Homo sapiens [Sarnesto 1990]
- 2-mercaptoethanol (complete inhibition of activity with lacto-N-biose I); Dictyostelium discoideum [Trinchera 1996]
- 3-sulfoGalbeta(1,4)GlcNAcbeta(1,6)Galbeta(1,3)GalNAcalpha-O-benzyl; Homo sapiens [Chandrasekaran 1996]
- Ba2+ (10 mM, complete inhibition); Sus scrofa [Beyer 1980b]
- beta-D-galactosyl-(1->4)-N-acetyl-D-glucosaminyl-(1->3)-beta-D-galactosyl-(1->4)-D-glucose (i.e. lacto-N-neotetraose, competitive with respect to lacto-N-biose I); Homo sapiens [Kyprianou 1990b]
- Cd2+ (10 mM, complete inhibition); Sus scrofa [Beyer 1980b]
- Co2+ (less than 20% residual activity at 2 mM); Escherichia coli [Engels 2014]
- Cu2+; Rattus norvegicus, Escherichia coli [Karaivanova 1996, Li 2008a]
- Cu2+ (10 mM, complete inhibition); Sus scrofa [Beyer 1980b]
- dGDP (potent); Rattus norvegicus [Bella 1971b]
- EDTA (5 mM, 95% loss of activity); Bos taurus [Basu 1975]
- Galbeta(1,3)GalNAcalpha-O-allyl; Homo sapiens [Chandrasekaran 1996]
- Galbeta(1,4)GlcNAcbeta(1,6)3-sulfoGalbeta(1,3)-GalNAcalpha-O-benzyl; Homo sapiens [Chandrasekaran 1996]
- Galbeta(1,4)GlcNAcbeta(1,6)Galbeta(1,3)-GalNAcalpha-O-benzyl; Homo sapiens [Chandrasekaran 1996]
- GDP; Escherichia coli [Li 2008a]
- GDP (competitive); Homo sapiens, Rattus norvegicus [Scudder 1981, Bella 1971a, Bella 1971b]
- GDPmannose; Rattus norvegicus [Bella 1971b]
- GMP; Rattus norvegicus [Bella 1971b]
- GMP (competitive); Rattus norvegicus [Bella 1971a]
- GMP (competitive with GDP-L-fucose); Sus scrofa [Beyer 1980b]
- GTP; Rattus norvegicus [Bella 1971b]
- GTP (above 0.02 mM); Homo sapiens [Scudder 1981]
- GTP (competitive); Rattus norvegicus [Bella 1971a]
- guanosine (slight); Rattus norvegicus [Bella 1971b]
- Hg2+ (10 mM, complete inhibition); Sus scrofa [Beyer 1980b]
- lactose (competitive with antifreeze glycoprotein); Sus scrofa [Beyer 1980b]
- Mn2+ (10 mM, 16% decrease in activity); Arabidopsis thaliana [Ohashi 2019]
- NEM; Homo sapiens, Dictyostelium discoideum [Masutani 1995, Chandrasekaran 2002, Trinchera 1996]
- NEM (20 mM, 72% inhibition); Rattus norvegicus [Karaivanova 1996]
- NEM (3 mM, almost complete inhibition); Homo sapiens [Scudder 1981]
- NEM (3 mM, inhibits H-gene specified enzyme); Homo sapiens [Chou 1977]
- Ni2+; Escherichia coli [Li 2008a]
- Ni2+ (10 mM); Sus scrofa [Beyer 1980b]
- PCMB; Homo sapiens [Scudder 1981]
- Triton X-100; Dictyostelium discoideum [Trinchera 1996]
- Zn2+; Escherichia coli [Li 2008a]
- Zn2+ (10 mM, complete inhibition); Sus scrofa [Beyer 1980b]
- Zn2+ (inhibition of plasma enzyme); Homo sapiens [Masutani 1995]

Ki:
- 0.0125 mM for NEM; Homo sapiens [Chandrasekaran 2002]
- 0.05 mM for GDP; Homo sapiens [Scudder 1981]
- 1.41 mM for GDP; Escherichia coli [Li 2008a]
- 5.6 mM for Galbeta(1,3)GalNAcalpha-O-allyl (reaction with 6-sulfoGalbeta(1,3)GlcNAcbeta-O-allyl); Homo sapiens [Chandrasekaran 1996]
- 5.9 mM for Galbeta(1,4)GlcNAcbeta(1,6)Galbeta(1,3)-GalNAcalpha-O-benzyl (reaction with 6-sulfoGalbeta(1,4)GlcNAcbeta-O-methyl); Homo sapiens [Chandrasekaran 1996]

KM:
- KM-value for asialofetuin: 3.33 mg/ml; Homo sapiens [Serpa 2004]
- 0.0011 mM for GDP-L-fucose (reaction with porcine submaxillary mucin or intestinal glycoprotein); Rattus norvegicus [Bella 1971a]
- 0.00127 mM for GDP-L-fucose; Dictyostelium discoideum [Trinchera 1996]
- 0.0014 mM for GDP-L-fucose (reaction with desialized fetuin); Rattus norvegicus [Bella 1971a]
- 0.0016 mM for GDP-L-fucose (reaction with lactose); Rattus norvegicus [Bella 1971a]
- 0.006 mM for GDP-L-fucose; Homo sapiens [Chou 1977]
- 0.016 mM for GDP-L-fucose (reaction with GM1, recombinant enzyme); Mus musculus [Domino 1997]
- 0.024 mM for GDP-beta-L-fucose (pH 7.2, 37°C); Rattus norvegicus [Bureau 2001]
- 0.024 mM for GDP-L-fucose (enzyme FTB); Rattus norvegicus [Bureau 2001]
- 0.027 mM for GDP-L-fucose (H-gene encoded enzyme); Homo sapiens [Sarnesto 1992]
- 0.032 mM for GDP-L-fucose; Homo sapiens [Scudder 1981]
- 0.04 mM for GDP-L-fucose (enzyme from plasma); Homo sapiens [Masutani 1995]
- 0.05 mM for GDP-fucose (pH 6.0, 37°C. wild-type enzyme); Homo sapiens [Serpa 2004]
- 0.052 mM for lactosylceramide (recombinant enzyme); Mus musculus [Domino 1997]
- 0.068 mM for GDP-beta-L-fucose (pH 7.2, 37°C); Rattus norvegicus [Bureau 2001]
- 0.068 mM for GDP-L-fucose (enzyme FTA); Rattus norvegicus [Bureau 2001]
- 0.068 mM for lactosylceramide; Mus musculus [Domino 1997]
- 0.068 mM for lactosylceramide (recombinant enzyme); Homo sapiens [Domino 1997]
- 0.07 mM for GDP-L-fucose (reaction with GM1, recombinant enzyme); Homo sapiens [Domino 1997]
- 0.079 mM for GDP-L-fucose (reaction with phenyl-beta-D-galactoside, recombinant enzyme); Mus musculus [Domino 1997]
- 0.082 mM for GM1 (recombinant enzyme); Homo sapiens [Domino 1997]
- 0.0909 mM for GDP-fucose (pH 6.0, 37°Cmutant enzyme F280SS); Homo sapiens [Serpa 2004]
- 0.095 mM for GDP-beta-L-fucose (pH 7.2, temperature not specified in the publication); Homo sapiens [Masutani 1995]
- 0.095 mM for GDP-L-fucose (enzyme from gastric mucosa); Homo sapiens [Masutani 1995]
- 0.106 mM for GDP-beta-L-fucose (wild-type); Escherichia coli [Li 2008a]
- 0.108 mM for GDP-L-fucose (Se-encoded enzyme); Homo sapiens [Sarnesto 1992]
- 0.11 mM for GM1 (recombinant enzyme); Mus musculus [Domino 1997]
- 0.17 mM for Galbeta(1-3)GlcNAcbeta(1-3)Galbeta(1-4)Glc; Sus scrofa [Beyer 1980b]
- 0.178 mM for GDP-fucose (pH 6.0, 37°C, mutant enzyme G247S); Homo sapiens [Serpa 2004]
- 0.27 mM for GDP-beta-L-fucose (at pH 7.6 and 30°C); Escherichia coli [Engels 2014]
- 0.28 mM for Galbeta(1-3)GalNAc; Sus scrofa [Beyer 1980b]
- 0.31 mM for Galbeta(1-3)GlcNAcbeta-O-allyl/acrylamide copolymer; Homo sapiens [Chandrasekaran 1996]
- 0.36 mM for GDP-L-fucose; Bos taurus [Basu 1975]
- 0.3984 mM for GDP-L-fucose (Km above 0.3984 mM, isoform FUT1 mutant C35T, in 50 mM Tris-HCl (pH 7.2), at 37°C); Homo sapiens [Tao 2012]
- 0.3984 mM for GDP-L-fucose (wild type isoform FUT1, in 50 mM Tris-HCl (pH 7.2), at 37°C); Homo sapiens [Tao 2012]
- 0.45 mM for 6-sulfoGalbeta(1-4)GlcNAcbeta-O-methyl; Homo sapiens [Chandrasekaran 1996]
- 0.462 mM for GDP-beta-L-fucose (mutant H152R); Escherichia coli [Li 2008a]
- 0.5 mM for fetuin triantennary asialoglycopeptide; Homo sapiens [Chandrasekaran 1996]
- 0.575 mM for GDP-beta-L-fucose (mutant R154K); Escherichia coli [Li 2008a]
- 0.6 mM for Galbeta(1-4)GlcNAcbeta(1-3)Galbeta(1-4)Glc-ceramide; Bos taurus [Basu 1975]
- 0.61 mM for Galbeta(1-3)GalNAcalpha-O-p-nitrophenol; Caenorhabditis elegans [Zheng 2008]
- 0.628 mM for GDP-beta-L-fucose (mutant R155K); Escherichia coli [Li 2008a]
- 0.63 mM for Galbeta(1-3)GlcNAc; Sus scrofa [Beyer 1980b]
- 0.82 mM for Galbeta-O-benzyl; Homo sapiens [Chandrasekaran 1996]
- 0.83 mM for Galbeta(1-3)GlcNAcbeta-O-benzyl; Homo sapiens [Chandrasekaran 1996]
- 0.865 mM for GDP-beta-L-fucose (mutant H152A); Escherichia coli [Li 2008a]
- 0.94 mM for Galbeta(1-4)GlcNAcbeta(1-3)Galbeta1-4Glc; Sus scrofa [Beyer 1980b]
- 0.95 mM for beta-D-galactosyl-(1->3)-N-acetyl-D-glucosamine (pH 7.2, temperature not specified in the publication); Homo sapiens [Masutani 1995]
- 0.95 mM for GDP-L-fucose (reaction with Galbeta(1-3)GalNAcalpha-O-allyl); Homo sapiens [Chandrasekaran 1996]
- 1 mM for bovine IgG diantennary glycopeptide; Homo sapiens [Chandrasekaran 1996]
- 1 mM for GDP-beta-L-fucose; Caenorhabditis elegans [Zheng 2008]
- 1.1 mM for N-acetyl-beta-lactosamine (enzyme from gastric mucosa); Homo sapiens [Masutani 1995]
- 1.33 mM for GDP-L-fucose (reaction with Galbeta(1-3)GlcNAcbeta-O-allyl); Homo sapiens [Chandrasekaran 1996]
- 1.4 mM for Galbeta(1-3)GalNAc (Se-gene encoded enzyme); Homo sapiens [Sarnesto 1992]
- 1.4 mM for lacto-N-biose I (Se-gene encoded enzyme); Homo sapiens [Sarnesto 1992]
- 1.4 mM for lacto-N-tetraose (Se-gene encoded enzyme); Homo sapiens [Sarnesto 1992]
- 1.5 mM for Galalpha(1-3)Galbeta(1-4)GlcNAcbeta(1-3)Galbeta(1-4)Glc-ceramide; Bos taurus [Basu 1975]
- 1.54 mM for GDP-L-fucose (reaction with 6-sulfoGalbeta(1-3)GlcNAcbeta-O-allyl); Homo sapiens [Chandrasekaran 1996]
- 1.6 mM for Galbeta(1-3)GlcNAcbeta(1-3)Galbeta(1-4)Glc-beta-O-PA8 (H-gene encoded enzyme); Homo sapiens [Sarnesto 1990]
- 1.67 mM for Galbeta(1-4)GlcNAcbeta-O-benzyl; Homo sapiens [Chandrasekaran 1996]
- 1.9 mM for N-acetyl-beta-lactosamine (H-gene encoded enzyme); Homo sapiens [Sarnesto 1992]
- 1.95 mM for Galbeta(1-6)GalNAc; Sus scrofa [Beyer 1980b]
- 1.997 mM for GDP-beta-L-fucose (mutant R155A); Escherichia coli [Li 2008a]
- 10.7 mM for Galbeta1-4Glc; Sus scrofa [Beyer 1980b]
- 108 mM for lactulose (mutant R154K); Escherichia coli [Li 2008a]
- 11.1 mM for beta-D-galactosyl-(1->3)-N-acetyl-beta-D-galactosamine (pH 7.2, 37°C); Rattus norvegicus [Bureau 2001]
- 11.1 mM for galacto-N-biose (enzyme FTA); Rattus norvegicus [Bureau 2001]
- 11.4 mM for phenyl-beta-D-galactoside (Se-gene encoded enzyme); Homo sapiens [Sarnesto 1992]
- 12 mM for Galbeta(1-3)GalNAcbeta1-OCH2CH=CH2; Lymnaea stagnalis [Mulder 1996]
- 125 mM for phenyl-beta-D-galactoside (isoform FUT1 mutant C35T, in 50 mM Tris-HCl (pH 7.2), at 37°C); Homo sapiens [Tao 2012]
- 13 mM for phenyl-beta-D-galactoside; Homo sapiens [Masutani 1995]
- 13.26 mM for lactulose (wild-type); Escherichia coli [Li 2008a]
- 14.3 mM for N-acetyl-beta-lactosamine (recombinant enzyme); Mus musculus [Domino 1997]
- 14.6 mM for Galbeta(1-3)Ara; Sus scrofa [Beyer 1980b]
- 18 mM for GalbetaCH3; Sus scrofa [Beyer 1980b]
- 2.1 mM for lactose (H-gene encoded enzyme); Homo sapiens [Sarnesto 1992]
- 2.1 mM for N-acetyl-beta-lactosamine (enzyme from plasma); Homo sapiens [Masutani 1995]
- 2.11 mM for Galbeta(1-4)GlcNAc; Sus scrofa [Beyer 1980b]
- 2.2 mM for lacto-N-tetraose (H-gene encoded enzyme); Homo sapiens [Sarnesto 1992]
- 2.3 mM for Galbeta(1-3)GalNAc (Se-gene encoded enzyme); Homo sapiens [Sarnesto 1992]
- 2.5 mM for Galbeta(1-4)GlcNAc-beta-O-2-(2-carbomethoxyethylthio)ethyl (H-endoced and Se-encoded enzyme); Homo sapiens [Sarnesto 1990]
- 2.56 mM for Galbeta(1-6)GlcNAc; Sus scrofa [Beyer 1980b]
- 2.7 mM for phenyl-beta-O-galactoside (H-gene encoded enzyme); Homo sapiens [Sarnesto 1990]
- 2.8 mM for lacto-N-biose I; Dictyostelium discoideum [Trinchera 1996]
- 2.9 mM for beta-D-galactose (H-gene encoded enzyme); Homo sapiens [Sarnesto 1992]
- 2.9 mM for Galbeta(1-3)GalNAc (H-gene encoded enzyme); Homo sapiens [Sarnesto 1992]
- 2.9 mM for Galbeta(1-4)Glc-beta-O-2-(2-carbomethoxyethylthio)ethyl (H-encoded enzyme); Homo sapiens [Sarnesto 1990]
- 20 mM for Galbeta(1-3)GalNAc; Lymnaea stagnalis [Mulder 1996]
- 20 mM for N-acetyllactosamine (enzyme FTB); Rattus norvegicus [Bureau 2001]
- 24 mM for beta-D-galactose (Se-gene encoded enzyme); Homo sapiens [Sarnesto 1992]
- 25 mM for phenyl beta-galactose (enzyme FTA); Rattus norvegicus [Bureau 2001]
- 25 mM for phenyl beta-galactose (enzyme FTB); Rattus norvegicus [Bureau 2001]
- 3 mM for phenyl-beta-D-galactoside (H-gene encoded enzyme); Homo sapiens [Sarnesto 1992]
- 3.1 mM for Galbeta(1-4)Glc-beta-O-2-(2-carbomethoxyethylthio)ethyl (Se-encoded enzyme); Homo sapiens [Sarnesto 1990]
- 3.2 mM for beta-D-galactose-beta-O-2-(2-carbomethoxyethylthio)ethyl (H-gene encoded enzyme); Homo sapiens [Sarnesto 1992]
- 3.3 mM for phenyl-beta-D-galactoside (enzyme from plasma); Homo sapiens [Masutani 1995]
- 3.4 mM for lacto-N-neotetraose (H-gene encoded enzyme); Homo sapiens [Sarnesto 1992]
- 3.5 mM for lacto-N-biose I (H-gene encoded enzyme); Homo sapiens [Sarnesto 1992]
- 3.8 mM for beta-D-galactosyl-(1->3)-N-acetyl-beta-D-galactosamine (pH 7.2, 37°C); Rattus norvegicus [Bureau 2001]
- 3.8 mM for galacto-N-biose (enzyme FTB); Rattus norvegicus [Bureau 2001]
- 33 mM for di-N-acetylchitobiose; Homo sapiens [Scudder 1981]
- 33 mM for phenyl beta-D-galactopyranoside (pH 7.2, 37°C); Rattus norvegicus [Bureau 2001]

References:
[Scudder 1981] Scudder, P.R.; Chantler, E.N. Glycosyltransferases of the human cervical epithelium. I. Characterization of a beta-galactoside alpha-2-L-fucosyltransferase and the identification of a beta-N-acetylglucosaminide alpha-3-L-fucosyltransferase (1981), Biochim. Biophys. Acta, 660, 128-135.
[Beyer 1980a] Beyer, T.A.; Sadler, J.E.; Hill, R.L. Purification to homogeneity of H blood group beta-galactoside alpha 1->2 fucosyltransferase from porcine submaxillary gland (1980), J. Biol. Chem., 255, 5364-5372.
[Beyer 1980b] Beyer, T.A.; Hill, R.L. Enzymatic properties of the beta-galactoside alpha 1->2 fucosyltransferase from porcine submaxillary gland (1980), J. Biol. Chem., 255, 5373-5379.
[Barreaud 2000] Barreaud, J.P.; Saunier, K.; Souchaire, J.; Delourme, D.; Oulmouden, A.; Oriol, R.; Leveziel, H.; Julien, R.; Petit, J.M. Three bovine alpha2-fucosyltransferase genes encode enzymes that preferentially transfer fucose on Galbeta1-3GalNAc acceptor substrates (2000), Glycobiology, 10, 611-621.
[Kyprianou 1990a] Kyprianou, P.; Betteridge, A.; Donald, A.S.R.; Watkins, W.M. Purification of the blood group H gene associated alpha-2-L-fucosyltransferase from human plasma (1990), Glycoconjugate J., 7, 573-588.
[Basu 1975] Basu, S.; Basu, M.; Chien, J.L. Enzymatic synthesis of a blood group H-related glycosphingolipid by an alpha-fucosyltransferase from bovine spleen (1975), J. Biol. Chem., 250, 2956-2962.
[Grollman 1966] Grollman, A.P. GDP-L-fucose:lactose fucosyltransferase from mammary gland (1966), Methods Enzymol., 8, 351-353.
[Chester 1976] Chester, M.A.; Yates, A.D.; Watkins, W.M. Phenyl beta-D-galactosylpyranoside as an acceptor substrate for the blood-group H gene-associated guanosine diphosphate L-fucose:beta-D-galactosyl alpha-2-L-fucosyltransferase (1976), Eur. J. Biochem., 69, 583-592.
[Sarnesto 1990] Sarnesto, A.; Koehlin, T.; Thurin, J.; Blaszczyk-Thurin, M. Purification of Hgene-encoded beta-galactoside alpha 1->2 fucosyltransferase from human serum (1990), J. Biol. Chem., 265, 15067-15075.
[Sarnesto 1992] Sarnesto, A.; Koehlin, T.; Hindsgaul, O.; Thurin, J.; Blaszczyk-Thurin, M. Purification of the secretor-type beta-galactoside alpha 1->2-fucosyltransferase from human serum (1992), J. Biol. Chem., 267, 2737-2744.
[Pacuszka 1974] Pacuszka, T.; Koscielak, J. alpha 1->2 Fucosyltransferase of human bone marrow (1974), FEBS Lett., 41, 348-351.
[Chou 1977] Chou, T.H.; Murphy, C.; Kessel, D. Selective inhibition of a plasma fucosyltransferase by N-ethylmaleimide (1977), Biochem. Biophys. Res. Commun., 74, 1001-1006.
[Bella 1971a] Bella, A.; Kim, Y.S. Biosynthesis of intestinal glycoprotein: a study of an (1 lead to 2) fucosyltransferase in rat small intestinal mucosa (1971), Arch. Biochem. Biophys., 147, 753-761.
[Bella 1971b] Bella, A.; Kim, Y.S. Inhibition of rat small-intestinal alpha-(1-> 2)-fucosyltransferase (1971), Biochem. J., 125, 1157-1158.
[Thurin 1995] Thurin, J.; Blaszczyk-Thurin, M. Porcine submaxillary gland GDP-L-fucose: beta-D-galactoside alpha-2-L-fucosyltransferase is likely a counterpart of the human Secretor gene-encoded blood group transferase (1995), J. Biol. Chem., 270, 26577-26580.
[Sherwood 2001] Sherwood, A.L.; Stroud, M.R.; Levery, S.B.; Holmes, E.H. An amino acid region at the N-terminus of rat hepatoma alpha1->2 fucosyltransferase modulates enzyme activity and interaction with lipids: strong preference for glycosphingolipids containing terminal Galbeta1->3GalNAc-structures (2001), Biochemistry, 40, 5708-5719.
[Prieto 1997] Prieto, P.A.; Larsen, R.D.; Cho, M.; Rivera, H.N.; Shilatifard, A.; Lowe, J.B.; Cummings, R.D.; Smith, D.F. Expression of human H-type alpha1,2-fucosyltransferase encoding for blood group H(O) antigen in Chinese hamster ovary cells. Evidence for preferential fucosylation and truncation of polylactosamine sequences (1997), J. Biol. Chem., 272, 2089-2097.
[Domino 1997] Domino, S.E.; Hiraiwa, N.; Lowe, J.B. Molecular cloning, chromosomal assignment and tissue-specific expression of a murine alpha-(1,2)fucosyltransferase expressed in thymic and epididymal epithelial cells (1997), Biochem. J., 327, 105-115.
[Masutani 1995] Masutani, H.; Kimura, H. Purification and characterization of secretory-type GDP-L-fucose:beta-D-galactoside 2-alpha-L-fucosyltransferase from human gastric mucosa (1995), J. Biochem., 118, 541-545.
[Marker 2001] Marker, P.C.; Stephan, J.P.; Lee, J.; Bald, L.; Mather, J.P.; Cunha, G.R. Fucosyltransferase1 and H-type complex carbohydrates modulate epithelial cell proliferation during prostatic branching morphogenesis (2001), Dev. Biol., 233, 95-108.
[Karaivanova 1996] Karaivanova, V.; Mookerjea, S.; Hunt, D.; Nagpurkar, A. Characterization and purification of fucosyltransferases from the cytosol of rat colon (1996), Int. J. Biochem. Cell Biol., 28, 165-174.
[Chandrasekaran 2002] Chandrasekaran, E.V.; Chawda, R.; Locke, R.D.; Piskorz, C.F.; Matta, K.L. Biosynthesis of the carbohydrate antigenic determinants, Globo H, blood group H, and Lewis b: a role for prostate cancer cell alpha1,2-L-fucosyltransferase (2002), Glycobiology, 12, 153-162.
[Trinchera 1996] Trinchera, M.; Bozzaro, S. Dictyostelium cytosolic fucosyltransferase synthesizes H type 1 trisaccharide in vitro (1996), FEBS Lett., 395, 68-72.
[Koda 1998] Koda, Y.; Soejima, M.; Kimura, H. Changing transcription start sites in H-type alpha(1,2)fucosyltransferase gene (FUT1) during differentiation of the human erythroid lineage (1998), Eur. J. Biochem., 256, 379-387.
[Mulder 1996] Mulder, H.; Schachter, H.; Thomas, J.R.; Halkes, K.M.; Kamerling, J.P.; Vliegenthart, J.F. Identification of a GDP-Fuc:Gal beta 1-3GalNAc-R (Fuc to Gal) alpha 1-2 fucosyltransferase and a GDP-Fuc:Gal beta 1-4GlcNAc (Fuc to GlcNAc) alpha 1-3 fucosyltransferase in connective tissue of the snail Lymnaea stagnalis (1996), Glycoconjugate J., 13, 107-113.
[Druzhinina 1997] Druzhinina, T.N.; Sizova, O.V.; Shibaev, V.N. Fucosylation of synthetic oligosaccharides - plant xyloglucan fragments - by mammalian and amphibian fucosyltransferases (1997), Biochemistry (Moscow), 62, 62-65.
[Chandrasekaran 1996] Chandrasekaran, E.V.; Jain, R.K.; Larsen, R.D.; Wlasichuk, K.; Matta, K.L. Characterization of the specificities of human blood group H gene-specified alpha1,2-L-fucosyltransferase toward sulfated/sialylated/fucosylated acceptors: evidence for an inverse relationship between alpha1,2-L-fucosylation of Gal and alpha1,6-L-fucosylation of asparagine-linked GlcNAc (1996), Biochemistry, 35, 8914-8924.
[Bureau 2001] Bureau, V.; Marionneau, S.; Cailleau-Thomas, A.; Le Moullac-Vaidye, B.; Liehr, T.; Le Pendu, J. Comparison of the three rat GDP-L-fucose:beta-D-galactoside 2-alpha-L-fucosyltransferases FTA, FTB and FTC (2001), Eur. J. Biochem., 268, 1006-1019.
[Serpa 2004] Serpa, J.; Mendes, N.; Reis, C.A.; Santos Silva, L.F.; Almeida, R.; Le Pendu, J.; David, L. Two new FUT2 (fucosyltransferase 2 gene) missense polymorphisms, 739G-->A and 839T-->C, are partly responsible for non-secretor status in a Caucasian population from Northern Portugal (2004), Biochem. J., 383, 469-474.
[Shao 2003] Shao, J.; Li, M.; Jia, Q.; Lu, Y.; Wang, P.G. Sequence of Escherichia coli O128 antigen biosynthesis cluster and functional identification of an alpha-1,2-fucosyltransferase (2003), FEBS Lett., 553, 99-103.
[Sepp 1997] Sepp, A.; Skacel, P.; Lindstedt, T.; Lechler, R.I. Expression of alpha(1,3)galactose and other type 2 oligosaccharide structures in a porcine endothelial cell line transfected with human alpha(1,2)-fucosyltransferase cDNA (1997), J. Biol. Chem., 272, 23104-23110.
[Chandrasekaran 2007] Chandrasekaran, E.V.; Xue, J.; Piskorz, C.; Locke, R.D.; Toth, K.; Slocum, H.K.; Matta, K.L. Potential tumor markers for human gastric cancer: an elevation of glycan:sulfotransferases and a concomitant loss of alpha1,2-fucosyltransferase activities (2007), J. Cancer Res. Clin. Oncol., 133, 599-611.
[Li 2008a] Li, M.; Liu, X.W.; Shao, J.; Shen, J.; Jia, Q.; Yi, W.; Song, J.K.; Woodward, R.; Chow, C.S.; Wang, P.G. Characterization of a novel alpha1,2-fucosyltransferase of Escherichia coli O128:b12 and functional investigation of its common motif (2008), Biochemistry, 47, 378-387.
[Zheng 2008] Zheng, Q.; Van Die, I.; Cummings, R.D. A novel alpha1,2-fucosyltransferase (CE2FT-2) in Caenorhabditis elegans generates H-type 3 glycan structures (2008), Glycobiology, 18, 290-302.
[Pettit 2010] Pettit, N.; Styslinger, T.; Mei, Z.; Han, W.; Zhao, G.; Wang, P.G. Characterization of WbiQ: An alpha1->2-fucosyltransferase from Escherichia coli O127:K63(B8), and synthesis of H-type 3 blood group antigen (2010), Biochem. Biophys. Res. Commun., 402, 190-195.
[Wu 2010] Wu, Y.; Williams, M.; Bernard, S.; Driouich, A.; Showalter, A.; Faik, A. Functional identification of two nonredundant Arabidopsis alpha(1,2)fucosyltransferases specific to arabinogalactan proteins (2010), J. Biol. Chem., 285, 13638-13645.
[Tao 2012] Tao, S.; He, Y.; Ying, Y.; Hong, X.; Xu, X.; Zhu, F.; Lv, H.; Yan, L. C35T mutation could slightly decrease the activity of human alpha-(1,2)-fucosyltransferase (2012), Transfus. Clin. Biol., 19, 5-10.
[Engels 2014] Engels, L.; Elling, L. WbgL: A novel bacterial alpha1,2-fucosyltransferase for the synthesis of 2-fucosyllactose (2014), Glycobiology, 24, 170-178.
[Kyprianou 1990b] Kyprianou, P.; Betteridge, A.; Donald, A.S.; Watkins, W.M. Purification of the blood group H gene associated alpha-2-L-fucosyltransferase from human plasma (1990), Glycoconj. J., 7, 573-588.
[Ohashi 2019] Ohashi, H.; Ohashi, T.; Misaki, R.; Fujiyama, K. Arabidopsis thaliana alpha1,2-l-fucosyltransferase catalyzes the transfer of l-galactose to xyloglucan oligosaccharides (2019), FEBS Lett., 593, 187-194 .